Target: CDCA7L
Organism: Homo sapiens
Identifier: Q96GN5
Protein name: Cell division cycle-associated 7-like protein

Regulation collected from pathway and interaction resources:
- Signalling regulators without a cited paper, each activates CDCA7L: NEK3, PRKACA, RPS6KB1 [PhosphoNetworks, Wang]; SCYL2 [Wang]
- FOXP3 (Forkhead box protein P3) regulates transcription of CDCA7L [HTRIdb; PMID 20554955]
- Binding partners, no direction known: CEP70 [HuRI, IntAct; PMID 25416956, 29892012, 32296183]; MDFI [HuRI, IntAct; PMID 25416956, 32296183]; MLH1 [HINT, HuRI, IntAct; PMID 27229929, 32296183]; MYC [HINT, Lit-BM-17; PMID 15994933, 16829576]; PRDM14 [HuRI, IntAct; PMID 25416956, 32296183]; ZGPAT [HINT, HuRI, IntAct; PMID 26871637, 32296183]

Intercellular roles and location: intracellular